Knockdown of IL6 in human endothelial cells affects the gene expression of proteins known to be involved in IL6-mediated signaling
Global Transcriptional Profiling Reveals Novel Autocrine Functions of Interleukin 6 in Human Vascular Endothelial Cells. Liza U. Ljungberg, et al. Mediators Inflamm. 2020;2020:4623107. PMC7204122, F4

Knockdown of IL6 in human endothelial cells affects the gene expression of proteins known to be involved in IL6-mediated signaling. Knockdown of IL6 was performed using siRNA-mediated gene silencing followed by RNA sequencing in cultured human vascular endothelial cells. The impact of IL6 knockdown on genes known to be central in IL6 signaling (IL6 core genes) was investigated. Green symbols indicate downregulated genes, and red/pink symbols indicate upregulated genes. Pathway and coloring were generated using Ingenuity Pathway Analysis software.

Text mining of the figure suggests these Homo sapiens genes: IL6, IL6ST, STAT3, SOCS3
